Rnf128 (MGI:MGI:1914139)
GO-CAM causal activity model. Organism: Mus musculus.

Annotated activities:
- Rnf128 acts causally upstream of or within negative regulation of cytokine production [direct assay: PMID 12705856]
- Rnf128 has ubiquitin protein ligase activity [sequence orthology: PMID 12705856]
Other statements:
- Rnf128 (located in Golgi apparatus) [direct assay: PMID 12705856]
- Rnf128 (located in endoplasmic reticulum) [direct assay: PMID 12705856]
- Rnf128 (located in late endosome) [direct assay: PMID 12705856]